1-octadecanoyl-sn-glycero-3-phosphoserine (cpd41294) in ModelSEED biochemistry

formula C24H47NO9P, charge -1; SMILES CCCCCCCCCCCCCCCCCC(=O)OC[C@@H](O)COP(=O)([O-])OC[C@H]([NH3+])C(=O)[O-]; InChIKey ZPDQFUYPBVXUKS-YADHBBJMSA-M

Synonyms: (2S,8R)-2-azaniumyl-8-hydroxy-5-oxido-5,11-dioxo-4,6,10-trioxa-5lambda(5)-phosphaoctacosan-1-oate; 1-octadecanoyl-sn-glycero-3-phospho-L-serine(1-); 1-stearoyl-sn-glycero-3-phospho-L-serine(1-)

ChEBI 84467

Formed in:
- H2O + 1-18:0-2-18:2-phosphatidylserine => H+ + Linoleate + 1-octadecanoyl-sn-glycero-3-phosphoserine (rxn51932)
- 1-18:0-2-18:1-phosphatidylserine + N-(acetyl)-sphing-4-enine <=> 1-(9Z-octadecenoyl)-N-(acetyl)-sphing-4-enine + 1-octadecanoyl-sn-glycero-3-phosphoserine (rxn54228)
- H2O + 1-octadecanoyl-2-(9,10-epoxyoctadecanoyl)-sn-glycero-3-phospho-L-serine => H+ + cis-9,10-Epoxystearic acid + 1-octadecanoyl-sn-glycero-3-phosphoserine (rxn54652)
- H2O + 1-octadecanoyl-2-(10-hydroxyoctadecanoyl)-sn-glycero-3-phospho-L-serine => H+ + 10-hydroxyoctadecanoate + 1-octadecanoyl-sn-glycero-3-phosphoserine (rxn54653)
Consumed in:
- H2O + 1-octadecanoyl-sn-glycero-3-phosphoserine => H+ + ocdca + Glycerophosphoserine (rxn53094)